A lipid-related gene of Saccharomyces cerevisiae S288c (LIPID MAPS Proteome Database).

EC Number: 6.2.1.5
Catalytic Activity: ATP + succinate + CoA = ADP + phosphate + succinyl-CoA. {ECO:0000269 PubMed:9874242}.
Induction: Induced during growth on nonfermentable carbon sources and repressed during growth on glucose. {ECO:0000269 PubMed:9874242}.
Pathway: Carbohydrate metabolism; tricarboxylic acid cycle; succinate from succinyl-CoA (ligase route): step 1/1.
Similarity: Belongs to the succinate/malate CoA ligase alpha subunit family. {ECO:0000305}.
Subcellular Location: Mitochondrion {ECO:0000269 PubMed:14562095, ECO:0000269 PubMed:14576278}.
Subunit: Heterodimer of an alpha and a beta subunit. {ECO:0000250}.
KEGG pathways: Carbon metabolism; Citrate cycle (TCA cycle)
BioCyc pathways: Y-YEASTTCA cycle, aerobic respiration
GO function: ATP binding (IEA); ATP citrate synthase activity (IEA); cofactor binding (IEA); GTP binding (IEA); succinate-CoA ligase (ADP-forming) activity (IDA)
GO process: succinyl-CoA metabolic process (IDA); tricarboxylic acid cycle (TAS)
GO component: mitochondrial nucleoid (IDA); mitochondrion (IDA)
Domains: ATP-citrate lyase/succinyl-CoA ligase; ATP-citrate lyase/succinyl-CoA ligase, active site; CoA-binding; NAD(P)-binding domain; Succinyl-CoA ligase, alpha subunit; Succinyl-CoA synthetase-like

Together, these records describe LSC1, succinate--CoA ligase (GDP-forming) subunit alpha (Saccharomyces cerevisiae S288c).